MNXR115059: flavonol-3-O-beta-glucoside O-malonyltransferase

Reaction: malonyl-CoA + H(+) + a flavonol-3-O-beta-D-glucoside = CoA + a flavonol 3-O-(6-O-malonyl-beta-D-glucoside)
Mass and charge balanced.
Compounds:
- malonyl-CoA (MNXM1106093; chebi:57384), C24H33N7O19P3S, charge -5, SMILES CC(C)(COP(=O)([O-])OP(=O)([O-])OC[C@H]1O[C@@H](N2C=NC3=C2N=CN=C3N)[C@H](O)[C@@H]1OP(=O)([O-])[O-])[C@@H](O)C(=O)NCCC(=O)NCCSC(=O)CC(=O)[O-]
- H(+) (MNXM1; mnx:PROTON), H, charge 1, SMILES [H+]
- a flavonol-3-O-beta-D-glucoside (MNXM728227; metacycM:Flavonol-3-O-B-D-Glucosides), C21H11O8*9, charge 0, SMILES [*]C1=C([*])C([*])=C(C2=C(O[C@@H]3O[C@H](CO)[C@@H](O)[C@H](O)[C@H]3O)C(=O)C3=C([*])C([*])=C([*])C([*])=C3O2)C([*])=C1[*]
- CoA (MNXM727276; chebi:57287), C21H32N7O16P3S, charge -4, SMILES CC(C)(COP(=O)([O-])OP(=O)([O-])OC[C@H]1O[C@@H](N2C=NC3=C2N=CN=C3N)[C@H](O)[C@@H]1OP(=O)([O-])[O-])[C@@H](O)C(=O)NCCC(=O)NCCS
- a flavonol 3-O-(6-O-malonyl-beta-D-glucoside) (MNXM737477; metacycM:Flavonol-3-O-6-O-Malonyl-B-D-Glu), C24H13O11*9, charge 0, SMILES [*]C1=C([*])C([*])=C(C2=C(O[C@@H]3O[C@H](COC(=O)CC(=O)O)[C@@H](O)[C@H](O)[C@H]3O)C(=O)C3=C(O2)C([*])=C([*])C([*])=C3[*])C([*])=C1[*]
EC numbers: 2.3.1.116 (flavonol-3-O-beta-glucoside O-malonyltransferase)

The same reaction in each source database:
- MetaCyc 2.3.1.116-RXN: a flavonol-3-O-beta-D-glucoside + malonyl-CoA + H+ => a flavonol 3-O-(6-O-malonyl-beta-D-glucoside) + coenzyme A
